# CD79B
Type: protein
Organism: Homo sapiens
Identifier: P40259
Protein name: B-cell antigen receptor complex-associated protein beta chain

Targets:
- CD79B up-regulates TP53 (indirect). PMID 12324477
- CD79B is a component of BCR-Dk (complex). PMID 32323266
- CD79B is a component of BCR-Dl (complex). PMID 32323266
- CD79B is a component of BCR-Mk (complex). PMID 32323266
- CD79B is a component of BCR-Ml (complex). PMID 32323266